MNXR192965: reaction in the MetaNetX namespace

Reaction: S-demethyllincomycin (MNXM1132249) + L-serine (MNXM737787) = lincomycin-S-cysteine conjugate (MNXM1132252) + H2O (WATER)
Mass and charge balanced.
Compounds:
- S-demethyllincomycin (MNXM1132249; metacycM:CPD-22835), C17H33N2O6S, charge 1, SMILES CCC[C@@H]1C[C@@H](C(=O)N[C@@H]([C@H]2O[C@H](S)[C@H](O)[C@@H](O)[C@H]2O)[C@@H](C)O)[NH+](C)C1
- L-serine (MNXM737787; chebi:33384), C3H7NO3, charge 0, SMILES [NH3+][C@@H](CO)C(=O)[O-]
- lincomycin-S-cysteine conjugate (MNXM1132252; metacycM:CPD-22838), C20H38N3O8S, charge 1, SMILES CCC[C@@H]1C[C@@H](C(=O)N[C@@H]([C@H]2O[C@H](SC[C@H]([NH3+])C(=O)[O-])[C@H](O)[C@@H](O)[C@H]2O)[C@@H](C)O)[NH+](C)C1
- H2O (WATER; mnx:WATER), H2O, charge 0, SMILES [H]O[H]

The same reaction in each source database:
- MetaCyc RXN-21215: lincomycin-S-cysteine conjugate + H2O => S-demethyllincomycin + L-serine
